Pathway figure: Crosstalk of the Wnt/Beta-Catenin Signaling Pathway in the Induction of Apoptosis on Cancer Cells
Paper: Crosstalk of the Wnt/β-Catenin Signaling Pathway in the Induction of Apoptosis on Cancer Cells. Cristina Trejo-Solis, et al. Pharmaceuticals (Basel). 2021 Sep;14(9):871. PMC8465904, F1
Automatic matches of the figure's words to Homo sapiens gene names (unchecked): RYK, CDC42, RHO, ALB, APC, CTNNB1, GSK3B

Caption: Non-canonical and canonical Wnt pathways. In the non-canonical Wnt/PCP and Wnt/Ca2+pathway (A), the interaction of Wnt/Fzd/ROR and RYK promotes the activation of small GTPases like Rac1, Cdc42, and RhoA, which activate JNK and ROCK, inducing cell polarity and cytoskeletal reorganization through the expression of the target gene induced by the AP-1 transcriptional factor (PCP pathway). The interaction of Wnt/Fzd with G proteins induces the activation of PLC, promoting the cleavage of PIP2 to DAG and PIP3, causing the activation of PKC and calcium release by IP3 from the endoplasmic reticulum. Calcium activates CAMK, with the subsequent transactivation of NFAT and the regulation of EMT, cell invasion, and migration (Wnt/Ca2+pathway). With respect to the canonical Wnt/β-catenin pathway (B), in the absence of Wnt ligands, the pathway is turned off. Cytosolic β-Catenin is phosphorylated by a Destruction Complex formed by APC, Axin, CKI, and GSK3β, which lead to its proteasomal degradation. In the nucleus, the transcriptional factors TCF/LEF bind the transcriptional repressors Groucho/HDAC. On the other hand, when activated, Wnt binds Fzd/ Lrp5/6, activating Dvl, which recruits Axin, favoring the dissociation and inactivation of the Destruction Complex and an ensuing cytoplasmic accumulation (and a nuclear accumulation at latter times) of β-catenin; in the nucleus, β-catenin interacts with TCF/LEF and transcriptional coactivators like Bcl-9, CBP, and p300 to transcribe its target genes, regulating cell survival, proliferation, EMT transition, differentiation, cell cycle arrest, and apoptosis. Continue arrows (↓) indicate activation; arrows with (⊥) indicate inhibition.
